Organism: Mus musculus

Receptors in cell-cell communication lists:
1. Folr1 (Folate receptor alpha): listed by MEBOCOST; metabolite transporter; PMID 32581311
2. Folr2 (Folate receptor beta): listed by MEBOCOST; metabolite transporter; PMID 32581311
3. Slc19a1 (Reduced folate transporter): listed by MEBOCOST; metabolite transporter; PMID 28284395

Ligand: Folic acid